Class: enzyme

Ligands:
- AMG-900 (inhibitor, inhibition, family selective; pIC50 8.3; human; PMID 20935223)
- AT-9283 (inhibitor, inhibition; pIC50 8.5; human; PMID 19143567)
- BI-847325 (inhibitor, inhibition; pIC50 7.6; human; PMID 27496137)
- Cdk2 inhibitor IV (inhibitor, inhibition, non-selective; pIC50 7.2; human; PMID 30234987)
- ENMD-2076 (inhibitor, inhibition; pIC50 7.8; human; PMID 19320489)
- GSK-3 inhibitor XIII (inhibitor, inhibition; pKi 7.2; human; PMID 19447622)
- GSK1070916 (inhibitor, inhibition; pKi 6.3; human; PMID 20420387)
- GSK143 (inhibitor, inhibition; pIC50 8.3; human; PMID 21903390)
- GSK2334470 (inhibitor, inhibition; pIC50 5.0; human; PMID 21341675)
- GSK2646264 (inhibitor, inhibition; pIC50 4.3; human; PMID 30249354)
- JNJ-7706621 (inhibitor, inhibition; pIC50 7.7; human; PMID 30234987)
- KW-2449 (inhibitor, inhibition; pIC50 7.3; human; PMID 19541823)
- MK-5108 (inhibitor, inhibition, selective; pIC50 10.2; human; PMID 20053775)
- MLN-8054 (inhibitor, inhibition; pIC50 8.4-9.0; human; PMID 17360485, 19402633)
- MLN-8054 (inhibitor, inhibition; pKd 8.2; human; PMID 22037378)
- PF-562271 (inhibitor, inhibition; pIC50 6.8; human; PMID 18339875)
- RG-1530 (inhibitor, inhibition; pKd 7.0; human; PMID 20814247)
- Rho kinase inhibitor IV (inhibitor, inhibition; pIC50 5.6; human; PMID 16213195)
- SNS-314 (inhibitor, inhibition, selective; pIC50 8.1; human; PMID 18678489)
- VIC 1911 (inhibitor, inhibition; pIC50 9.4; human)
- VTX-11e (inhibitor, inhibition; pKi 6.3; human; PMID 19827834)
- XMD-12 (inhibitor, inhibition; pIC50 8.2; human; PMID 21992004)
- ZM447439 (inhibitor, inhibition, selective; pIC50 7.0; human; PMID 12719470)
- alisertib (inhibitor, inhibition; pIC50 9.0; human; PMID 19320489)
- aurora kinase inhibitor II (inhibitor, inhibition; pIC50 6.5; human; PMID 18077363)
- aurora kinase inhibitor III (inhibitor, inhibition; pIC50 7.4; human; PMID 17157005)
- barasertib (inhibitor, inhibition; pIC50 5.9; human; PMID 17495131)
- compound 10 [PMID: 19402633] (inhibitor, inhibition, selective; pIC50 8.5; human; PMID 19402633)
- compound 16 [PMID: 18945615] (inhibitor, inhibition; pIC50 7.0; human; PMID 18945615)
- compound 25 [PMID: 20855207] (inhibitor, inhibition; pIC50 8.4; human; PMID 20855207)
- compound 38 [PMID: 20817473] (inhibitor, inhibition; pIC50 7.7; human; PMID 20817473)
- compound 46 [PMID: 16451062] (inhibitor, inhibition, selective; pIC50 9.0; human; PMID 16451062)
- danusertib (inhibitor, inhibition; pIC50 7.9; human; PMID 17125279)
- dubermatinib (inhibitor, inhibition; pIC50 8.5; human; PMID 22247788)
- ilorasertib (inhibitor, inhibition; pIC50 6.9; human; PMID 22935731)
- juglone (inhibitor, inhibition; pIC50 7.3; human; PMID 35687347)
- mobinitinib (inhibitor, inhibition; pKd 8.0; human; PMID 30953752)
- tinengotinib (inhibitor, inhibition; pIC50 8.9; human)
- tozasertib (inhibitor, inhibition; pKd 8.4; human; PMID 22037378)
- tozasertib (inhibitor, inhibition, family selective; pKi 9.2; human; PMID 14981513)
- SK5527 (binding, selective; pKi 8.7; human; PROTAC degrader; PMID 41252673)
- SK5527 (binding, selective; pIC50 7.7; human; PROTAC degrader; PMID 41252673)

Target: aurora kinase A
Family: Aurora kinase (Aur) family
Genes: human AURKA; mouse Aurka; rat Aurka